Pathway figure: Interaction of SPX1, SPX2 and SPX4 with PHR under high or low P conditions
Paper: Evolution of the SPX gene family in plants and its role in the response mechanism to phosphorus stress. Na Liu, et al. Open Biol. 2018 Jan;8(1):170231. PMC5795055, F4

Caption: Interaction of SPX1, SPX2 and SPX4 with PHR under high or low P conditions. Under high P conditions, SPX1 and SPX2 in the nucleus and SPX4 in the cytoplasm bind PHR with high affinity, thus inhibiting PHR binding to the P1BS motif in the promoters of PSI genes and leading to repression of the transcription of PSI genes, including SPX1 and SPX2. Under low P conditions, SPX4 in the cytoplasm is degraded via the 26S proteasome pathway, which promotes the targeting of PHR to the nucleus, thereby releasing PHR to activate downstream PSI gene expression. Meanwhile, SPX1 and SPX2 in the nucleus interact with PHR at a low affinity, which facilitates PHR to bind to the P1BS motif in the promoters of PSI genes, further enhancing the expression of PSI genes, including SPX1 and SPX2. The thick arrow denotes enhancement. The dotted lines represent reduced effects. This working model is drawn based on the studies of SPX1, SPX2 and SPX4 genes in Arabidopsis and rice (Lv et al. []; Wang et al. [,]; Zhou et al. []; Puga et al. []).
